Possible Homo sapiens genes, matched automatically to the figure's text: RAF1, STAT3, STAT6, COL1A2, CXCL12, CTSS, B2M, CTSH, APOD, APOE, STAT1

Caption: A hypothetical model linking multiple biological pathways in the development of SS-like disease based on differentially expressed genes identified in lacrimal glands by global microarray analyses. Starting with 27 genes identified as differentially expressed, a model for cellular dysfunction, initiation of inflammation, and altered antigen presentation has been designed that forms a basis for lacrimal gland pathology in SS. This model focuses considerable attention on reduced antigen-presentation by dendritic cells and macrophages in favor of B-cell antigen presentation considered more likely to result in autoimmune responses. Microarray data shows that transcripts for retinoic acid receptors RXR-α and RAR, as well as prostaglandin-α-activated PPAR-γ, are highly downregulated. These factors help regulate fatty acid, lipoprotein, and cholesterol homeostasis within cells and tissues, plus differentiation of DC; therefore, we hypothesize that an imbalance in the retinoic acid pathway leading to fatty acid, lipoprotein, and cholesterol dysregulation results in DC populations in NOD and C57BL/6.NOD-Aec1Aec2 mice that exhibit reduced responses to CSF, as previously reported.At the same time, there is apparently dysregulation in the interaction of the cathepsins and cystatins, especially the regulation of cathepsin-S by cystatin-C. Cystatin-C is a major inhibitor of the cathepsin-S in macrophages and DC. Gene expression of cathepsin-S indicates that it is highly upregulated during the early phases of disease development, but unlike the other cathepsins, eg, cathepsin-B, which is down-regulated, its expression remains elevated as the SS-like disease progresses. Since cathepsin-S (and IL-6) remains resistant to regulation by cystatin-C, we suggest that the levels of this protein become too high in the lysosomes, resulting in the breakdown of the MHC-class II binding with the invariant chain, CD74. This is known to prevent proper loading of the MHC-class II molecules with antigen for proper presentation by macrophages and DC, thereby permitting increased antigen presentation by B-cells, increasing the chance for autoimmunity. In contrast, cathepsin-B is strongly downregulated, and this results in the increased expression of multiple genes, eg, cathepsin-H, metallothionein, β-2-microglobulin, C1q, fibronectin and apolipoprotein-D.While each of these factors can play an important role in the onset and propagation of inflammation,, fibronectin is involved in multiple pathways. In addition to promoting association of integrins with transmembrane proteins (encoded by Tmem), thereby influencing cell migration, fibronectin can bind to collagen type-1α1 and α2 (precursors of the more prominent collagen of the eye) with subsequent activation of Raf1, a molecule that is highly pro-apoptotic.
Paper: Unraveling the Pathophysiology of Sjogren Syndrome-Associated Dry Eye Disease. Cuong Q. Nguyen, et al. Ocul Surf. ;7(1):11-27. PMC2861866, Figure 3
Pathway figure: Hypothetical model linking multiple biological pathways in the development of SS-like disease based on differentially expressed genes identified in lacrimal glands by global microarray analyses
